Possible Homo sapiens genes, matched automatically to the figure's text: MDM2, BAX, PCNA

Caption: The p53 pathway. The p53 tumour suppressor protein plays a central role in the cellular response to a range of environmental and intracellular stresses, including agents which cause DNA strand breaks, ultraviolet radiation, and oxidative stress. These signals are transduced because p53 is a transcription factor that binds to the promoters of genes involved in the DNA damage response programme. The biological outcomes of p53 induction include growth arrest, DNA repair, and apoptosis. Among p53 responsive genes are those involved in growth arrest such as the CDK inhibitor protein p21WAF1, which mediates G1/S arrest by blocking cyclin E-Cdk2 mediated phosphorylation of pRb. Many proapoptotic genes are also stimulated by p53, particularly those involved in the mitochondrial pathway of apoptosis such as BAX, and APAF1. Under normal circumstances, p53 is tightly regulated through its interaction with MDM2, a negative regulatory partner. MDM2 is an E3 ubiquitin ligase, which mediates both ubiquitination and proteasome dependent degradation of p53. Finally, p53 regulates GADD45a, which is involved in DNA repair. The GADD45a protein interacts with Cdc2 protein kinase, proliferating cell nuclear antigen (PCNA), and p21WAF1 protein, indicating that GADD45a may play a role in cell cycle checkpoint control, DNA repair, and signal transduction. GADD45a appears to be an important component in the cellular defence network required for maintenance of genomic stability.
Paper: INFECTION, INFLAMMATION, AND GASTROINTESTINAL CANCER. C R Boland, et al. Gut. 2005 Sep;54(9):1321-1331. PMC1774670, F6
Pathway figure: P53 pathway
